Proposed Shh-Foxd1-Cdkn1c signaling model
Coordinated D-cyclin/Foxd1 activation drives mitogenic activity of the Sonic Hedgehog signaling pathway. Dustin M. Fink, et al. Cell Signal. 2018 Apr;44:1-9. PMC6503977, F7

Proposed Shh-Foxd1-Cdkn1c signaling model. Binding of SHH ligand to the transmembrane protein PTCH1 triggers activation of SMO and GLI2-mediated transcription of pathway target genes, including Ccnd1 and Foxd1. FOXD1 binds to a FOX-binding site in the Cdkn1c gene. Downregulation of CDKN1C relieves repression of the CyclinD:CDK4/6 complex.

Automatic matches of the figure's words to Homo sapiens gene names (unchecked): SHH, SMO, PTCH1, CCND1, CDK4, CDKN1C, FOXD1, GLI1, GLI2
